Pathway figure: Top Ingenuity networks of genes whose expression was significantly altered in the hippocampus upon FST exposure
Paper: Forced swim test induces divergent global transcriptomic alterations in the hippocampus of high versus low novelty-seeker rats. Pothitos M Pitychoutis, et al. Hum Genomics. 2014;8(1):4-4. PMC3941591, F4
Candidate Homo sapiens genes, from OCR of the figure and alias matching: RIPK1, UCHL3, RABEP1, LARP4B, RPS27A, ITSN2, PABPC1, EIF2AK3, TUBB, LIN7A, PACSIN1, MSI2, RNF11, REV1, RBBP5, RAD17, SUB1, RBBP8, FEN1, ACTL6A, NMB, RHO, NOG, APLP1, CACNB3, RPH3AL, RGMA, NEU3, STXBP5, MGLL, HOMER2, RAB3A, STXBP1, SMAD5, SMAD1, VAMP7, EEA1, RNF40, RAB7A, SMAD2, SMAD3, SOX2, ZNF24, AGAP2, PTMS, ZNF451, OGG1, LDOC1, SIRAL2

Caption: Top Ingenuity networks of genes whose expression was significantly altered in the hippocampus upon FST exposure. (a) HR (24 upregulated transcripts) and (b) LR (30 upregulated transcripts) rats. Upregulated molecules are shown in red and increasing color intensity reflects higher fold changes. Genes with baseline expression are shown in white. Arrows point to the activated molecule in a signaling pathway or the product of a metabolic pathway. Solid lines indicate direct and dashed lines indirect interactions. Geometrical shapes (nodes) reflect the key functions of the specific protein.
